2,3-Dihydroxy-N-benzoyl-L-serine (cpd02582) in ModelSEED biochemistry

formula C10H10NO6, charge -1, mass 240.0; SMILES O=C(N[C@@H](CO)C(=O)[O-])c1cccc(O)c1O; InChIKey VDTYHTVHFIIEIL-LURJTMIESA-M

Synonyms: 2,3-Dihydroxybenzoylserine; 2,3-dihydroxybenzoylserine; 2-(2,3-dihydroxybenzoyl)amino-3-hydroxy-propanoic acid; N-(2,3-dihydroxybenzoyl)-L-serine; N-(2,3-Dihydroxybenzoyl)-L-serine; N-(2,3-dihydroxybenzoyl)-L-serinate; N-(2,3-dihydroxybenzoyl)-L-serinate anion; N-(2,3-dihydroxybenzoyl)-L-serinate(1-)

KEGG C04204; MetaCyc N-23-DIHYDROXYBENZOYL-L-SERINE; ChEBI 58154; BiGG 23dhbzs

Formed in:
- ATP + L-Serine + 2,3-Dihydroxybenzoate <=> ADP + Phosphate + H+ + 2,3-Dihydroxy-N-benzoyl-L-serine (rxn01097, EC 6.3.2.14)
- ATP + L-Serine + 2,3-Dihydroxybenzoate <=> PPi + AMP + H+ + 2,3-Dihydroxy-N-benzoyl-L-serine (rxn01098, EC 6.3.2.14)
- ATP + L-Serine + 2,3-Dihydroxybenzoate <=> 2,3-Dihydroxy-N-benzoyl-L-serine + Products of ATP breakdown (rxn07459, EC 6.3.2.14)
- 2 H2O + (2,3-dihydroxybenzoylserine)3 => 2 H+ + 3 2,3-Dihydroxy-N-benzoyl-L-serine (rxn26462)
- 2,3-Dihydroxy-N-benzoyl-L-serine [inside] <=> 2,3-Dihydroxy-N-benzoyl-L-serine [outside] (rxn29183)
- 3 H2O + Enterobactin => 3 H+ + 3 2,3-Dihydroxy-N-benzoyl-L-serine (rxn40974)
- H2O + (2,3-dihydroxybenzoylserine)2 => H+ + 2 2,3-Dihydroxy-N-benzoyl-L-serine (rxn44616)
- H2O + (2,3-dihydroxybenzoylserine)3 => H+ + 2,3-Dihydroxy-N-benzoyl-L-serine + (2,3-dihydroxybenzoylserine)2 (rxn48021)
- 3 H2O + H+ + ferric enterobactin => 2 2,3-Dihydroxy-N-benzoyl-L-serine + dihydroxybenzoylserine-iron (rxn49928)
- H2O + 2 H+ + ferric 2,3-dihydroxybenzoylserine <=> 2,3-Dihydroxy-N-benzoyl-L-serine + Fe(III)-[N-(2,3-dihydroxybenzoyl)-L-serine]2 (rxn54633)
- H2O + Fe(III)-[N-(2,3-dihydroxybenzoyl)-L-serine]2 <=> 2,3-Dihydroxy-N-benzoyl-L-serine + dihydroxybenzoylserine-iron (rxn54634)
- H2O + 2 H+ + Fe(III)-{N-(2,3-dihydroxybenzoyl)-L-seryl-[N-(C-5-[deoxy-beta-D-glucosyl]-2,3-dihydroxybenzoyl)-L-serine]2} <=> 2,3-Dihydroxy-N-benzoyl-L-serine + Fe(III)-[N-(C-5-[deoxy-beta-D-glucosyl]-2,3-dihydroxybenzoyl)-L-serine]2 (rxn54864)
- H2O + 2 H+ + Fe(III)-{di[N-(2,3-dihydroxybenzoyl)-L-seryl]-N-(C-5-[deoxy-beta-D-glucosyl]-2,3-dihydroxybenzoyl)-L-serine} <=> 2,3-Dihydroxy-N-benzoyl-L-serine + Fe(III)-{N-(2,3-dihydroxybenzoyl)-L-seryl-N-(C-5-[deoxy-beta-D-glucosyl]-2,3-dihydroxybenzoyl)-L-serine} (rxn54866)
- H2O + 2 H+ + ferric 2,3-dihydroxybenzoylserine <=> 2,3-Dihydroxy-N-benzoyl-L-serine + iron(III)-[(2,3-dihydroxybenzoylserine)2] complex (rxn58408)
- H2O + iron(III)-[(2,3-dihydroxybenzoylserine)2] complex <=> 2,3-Dihydroxy-N-benzoyl-L-serine + dihydroxybenzoylserine-iron (rxn59697)
- H2O + 2 H+ + Fe(III)-{N-(2,3-dihydroxybenzoyl)-L-seryl-[N-(C-5-[deoxy-beta-D-glucosyl]-2,3-dihydroxybenzoyl)-L-serine]2} <=> 2,3-Dihydroxy-N-benzoyl-L-serine + iron(III)-[diglucosyl-(2,3-dihydroxybenzoylserine)2] complex (rxn60147)
- NADPH + 3 H+ + 2 dihydroxybenzoylserine-iron => NADP + 2 2,3-Dihydroxy-N-benzoyl-L-serine + 2 Fe+2 (rxn60554)